NEDD4: innate immunity interactions
Curated in InnateDB. Organism: Homo sapiens.

NEDD4 interacts with CFTR (physical association). coimmunoprecipitation, epithelial cell of pancreas, pancreatic ductal adenocarcinoma cell, PMID 19617352; affinity chromatography technology, PMID 19617352
NEDD4 interacts with ERBB4 (physical association). pull down, kidney cell line, PMID 17463226; anti tag coimmunoprecipitation, kidney cell line, PMID 17463226; affinity chromatography technology, PMID 19193720
NEDD4 interacts with ITCH (physical association). coimmunoprecipitation, melanoma cell line, PMID 15703212; pull down, kidney cell line, PMID 15703212
NEDD4 interacts with MLANA (physical association). coimmunoprecipitation, melanoma cell line, PMID 15703212; pull down, kidney cell line, PMID 15703212; affinity chromatography technology, PMID 15703212
NEDD4 interacts with SLC9A1 (physical association). affinity chromatography technology, PMID 20855896; anti bait coimmunoprecipitation, epithelial cell, embryonic kidney cell line, PMID 20855896